Text mining of the figure suggests these Homo sapiens genes: NDUFA13, EGF, MTOR, PLK1

Caption: Left quadrant, shows the schematic representation of the role of SLAMF3 as negative regulator of MAPK / mTOR pathway. In HCC hepatocyte, the rate of SLAMF3 is lowered. In this cell, the triggered signals by growth factors through their specific receptors activate signalization pathways, including the MAPK pathway, which will be constitutively active. This pathway stimulates, among others, the expression of certain resistance transporters such as MRP-1 that are responsible for the resistance to chemotherapies molecules. The MAPK pathway also modulates the formation of the nuclear complex RB / E2F, whose target genes are among that regulating the cell cycle and mitosis such as Plk-1. The resultant of these pathways activation state are enhanced cell proliferation, unblocked cell cycle and apoptosis escape leading to the progression of the tumor mass. Right quadrant, represents the hypothetic therapeutic model of SLAMF3 in HCC. The restoration of a high expression of SLAMF3 induced a down phosphorylation of MAPK ERK and mTOR. First, the strong expression of SLAMF3 reduced phosphorylation ratio of RB permitting its binding to the E2F factor which induces its inhibition. The decreased Plk-1 expression, one important E2F target is implicated in the inhibition of mitosis induced by the high expression of SLAMF3. Second, the high expression of SLAMF3 inhibits expression and function of MRP-1, that sensitize the cancer cell to drugs. Finally, the high expression of SLAMF3 in the cancer cell controls proliferation, blocks mitosis and sensitizes to apoptosis which controls progression of the tumor mass.
Paper: Signaling lymphocytic activation molecules Slam and cancers: friends or foes?. Gregory Fouquet, et al. Oncotarget. 2018 Mar 23;9(22):16248-16262. PMC5882332, F3
Pathway figure: Signaling lymphocytic activation molecules Slam and cancers: friends or foes?
